# (GlcNAc)1 (Man)11
KEGG glycan G02733

[Properties]
Mass: 2004.8
Composition: (GlcNAc)1 (Man)11

[Cross-references]
CCSD
GlyTouCan: G62407DA
JCGGDB: JCGG-STR009703
